Caption: The diagram describes the neural pathway for the exercise pressor reflex and the role played by P2X. Interstitial ATP is increased in exercising muscle and this stimulates P2X receptors on muscle afferent nerves. In peripheral artery disease (PAD), the protein expression of P2X receptors in dorsal root ganglion (DRG) is upregulated and P2X currents of DRG neurons are increased, thereby leading the exaggerated exercise pressor reflex. Note that muscle temperature can modulate BP response evoked by activation of P2X. In addition, in ischemic muscle a decrease in pH levels and increases in nerve growth factor (NGF) and bradykinin (BK) are also engaged in mediating the effects of P2X on the reflex pressor response. CNS: central nervous system; SNA: sympathetic nervous activity; BP: blood pressure.
Paper: Purinergic P2X Receptors and Heightened Exercise Pressor Reflex in Peripheral Artery Disease. Jianhua Li, et al. Intern Med Rev (Wash D C). 2016 Nov;2(10):10.18103/imr.v2i10.259. PMC5984049, F2
Pathway figure: The diagram describes the neural pathway for the exercise pressor reflex and the role played by P2X
